Organism: Homo sapiens

Regulation collected from pathway and interaction resources:
ATM (Serine-protein kinase ATM) acts on [this gene product] [SPIKE; PMID 17525332]
JARID2 (Protein Jumonji) activates [this gene product] [SPIKE; PMID 19010785]

Intercellular roles and location: intracellular, receptor

Target: EHMT1
Identifier: Q9H9B1
Protein name: Histone-lysine N-methyltransferase EHMT1